Organism: Paraburkholderia phytofirmans (strain DSM 17436 / LMG 22146 / PsJN) (Burkholderia phytofirmans)

Sub-pathway: L-arginine from L-ornithine and carbamoyl phosphate
Step 2 of 3: Argininosuccinate synthase, gene argG (Bphyt_3206), UniProt B2SY63, EC 6.3.4.5
  L-citrulline + L-aspartate + ATP = 2-(N(omega)-L-arginino)succinate + AMP + diphosphate + H(+) [RHEA:10932]
  Location: Cytoplasm
  Evidence for the pathway: by sequence model
Step 3 of 3: Argininosuccinate lyase, gene argH (Bphyt_1065), UniProt B2T1C7, EC 4.3.2.1
  2-(N(omega)-L-arginino)succinate = fumarate + L-arginine [RHEA:24020]
  Location: Cytoplasm
  Evidence for the pathway: by sequence model

Sub-pathway: N(2)-acetyl-L-ornithine from L-glutamate
Step 2 of 4: Acetylglutamate kinase, gene argB (Bphyt_0338), UniProt B2T1N4, EC 2.7.2.8
  N-acetyl-L-glutamate + ATP = N-acetyl-L-glutamyl 5-phosphate + ADP [RHEA:14629]
  Location: Cytoplasm
  Evidence for the pathway: by sequence model

Pathway: L-arginine biosynthesis (amino-acid biosynthesis) in Paraburkholderia phytofirmans (strain DSM 17436 / LMG 22146 / PsJN) (Burkholderia phytofirmans).
